12alpha-hydroxy-3-oxochola-4,6-dien-24-oyl-CoA + H2O = 12alpha-hydroxy-3-oxochola-4,6-dien-24-oate + CoA + H(+)
Rhea reaction RHEA:74311

Left side:
- 12alpha-hydroxy-3-oxochola-4,6-dien-24-oyl-CoA [12α-hydroxy-3-oxochola-4,6-dien-24-oyl-CoA(4−)]: CHEBI:132978; formula C45H64N7O19P3S, charge -4; SMILES C[C@H](CCC(=O)SCCNC(=O)CCNC(=O)[C@H](O)C(C)(C)COP(=O)([O-])OP(=O)([O-])OC[C@H]1O[C@@H](n2cnc3c(N)ncnc32)[C@H](O)[C@@H]1OP(=O)([O-])[O-])[C@H]1CC[C@H]2[C@@H]3C=CC4=CC(=O)CC[C@]4(C)[C@H]3C[C@H](O)[C@]12C
- H2O [water]: CHEBI:15377; formula H2O, charge 0; SMILES O
Right side:
- 12alpha-hydroxy-3-oxochola-4,6-dien-24-oate [12α-hydroxy-3-oxochola-4,6-dien-24-oate]: CHEBI:58804; formula C24H33O4, charge -1; SMILES C[C@H](CCC(=O)[O-])[C@H]1CC[C@H]2[C@@H]3C=CC4=CC(=O)CC[C@]4(C)[C@H]3C[C@H](O)[C@]12C
- CoA [coenzyme A(4−)]: CHEBI:57287; formula C21H32N7O16P3S, charge -4; SMILES CC(C)(COP(=O)([O-])OP(=O)([O-])OC[C@H]1O[C@@H](n2cnc3c(N)ncnc32)[C@H](O)[C@@H]1OP(=O)([O-])[O-])[C@@H](O)C(=O)NCCC(=O)NCCS
- H(+) [hydron]: CHEBI:15378; formula H, charge 1; SMILES [H+]
Reaction SMILES (left to right): [H][C@@]12/C=C\C3=CC(=O)CC[C@]3(C)[C@@]1([H])C[C@H](O)[C@@]1(C)[C@@]2([H])CC[C@]1([H])[C@]([H])(C)CCC(=O)SCCNC(=O)CCNC(=O)[C@H](O)C(C)(C)COP(=O)([O-])OP(=O)([O-])OC[C@H]1O[C@@H](N2C=NC3=C2N=CN=C3N)[C@H](O)[C@@H]1OP(=O)([O-])[O-].[H]O[H]>>[H][C@@]12/C=C\C3=C\C(=O)CC[C@]3(C)[C@@]1([H])C[C@H](O)[C@@]1(C)[C@@]2([H])CC[C@]1([H])[C@H](C)CCC(=O)[O-].CC(C)(COP(=O)([O-])OP(=O)([O-])OC[C@H]1O[C@@H](N2C=NC3=C2N=CN=C3N)[C@H](O)[C@@H]1OP(=O)([O-])[O-])[C@@H](O)C(=O)NCCC(=O)NCCS.[H+]
Status: approved, chemically balanced.

Literature: PMID:32555455
